Fatty acid biosynthesis in Rickettsia rickettsii (strain Iowa)

Class: Lipid metabolism

Member: Acyl carrier protein, gene acpP (RrIowa_1393), UniProt B0BV67
  Location: Cytoplasm
  Function: Carrier of the growing fatty acid chain in fatty acid biosynthesis.
  Evidence for the pathway: by sequence model
Member: Beta-ketoacyl-[acyl-carrier-protein] synthase III, gene fabH (RrIowa_1407), UniProt B0BV80, EC 2.3.1.180
  malonyl-[ACP] + acetyl-CoA + H(+) = 3-oxobutanoyl-[ACP] + CO2 + CoA [RHEA:12080]
  Location: Cytoplasm
  Evidence for the pathway: by sequence model
